L-valine biosynthesis in Acidovorax sp. (strain JS42)

Class: Amino-acid biosynthesis

Sub-pathway: L-valine from pyruvate
Step 2 of 4: Ketol-acid reductoisomerase (NADP(+)), gene ilvC (Ajs_1771), UniProt A1W6T4, EC 1.1.1.86
  (2R)-2,3-dihydroxy-3-methylbutanoate + NADP(+) = (2S)-2-acetolactate + NADPH + H(+) [RHEA:22068]
  (2R,3R)-2,3-dihydroxy-3-methylpentanoate + NADP(+) = (S)-2-ethyl-2-hydroxy-3-oxobutanoate + NADPH + H(+) [RHEA:13493]
  Cofactors: Mg(2+)
  Function: Involved in the biosynthesis of branched-chain amino acids (BCAA). Catalyzes an alkyl-migration followed by a ketol-acid reduction of (S)-2-acetolactate (S2AL) to yield (R)-2,3-dihydroxy-isovalerate. In the isomerase reaction, S2AL is rearranged via a Mg-dependent methyl migration to produce 3-hydroxy-3-methyl-2-ketobutyrate (HMKB). In the reductase reaction, this 2-ketoacid undergoes a metal-dependent reduction by NADPH to yield (R)-2,3-dihydroxy-isovalerate.
  Evidence for the pathway: by sequence model
